Equation: glycerol + diphosphate = glycerol 1-phosphate + phosphate + H(+)
Left side:
- glycerol: CHEBI:17754; formula C3H8O3, charge 0; SMILES OCC(O)CO
- diphosphate [diphosphate(3−)]: CHEBI:33019; formula HO7P2, charge -3; SMILES O=P([O-])([O-])OP(=O)([O-])O
Right side:
- glycerol 1-phosphate [glycerol 1-phosphate(2−)]: CHEBI:231935; formula C3H7O6P, charge -2; SMILES O=P([O-])([O-])OCC(O)CO
- phosphate [hydrogenphosphate]: CHEBI:43474; formula HO4P, charge -2; SMILES O=P([O-])([O-])O
- H(+) [hydron]: CHEBI:15378; formula H, charge 1; SMILES [H+]
Reaction SMILES (left to right): OCC(O)CO.O=P([O-])([O-])OP(=O)([O-])O>>O=P([O-])([O-])OCC(O)CO.O=P([O-])([O-])O.[H+]
Status: approved, chemically balanced.

Literature: PMID:4319153

Enzyme classification: EC 2.7.1.79, diphosphate--glycerol phosphotransferase
Gene Ontology function: GO:0047331 diphosphate-glycerol phosphotransferase activity
Cross-references: MetaCyc 2.7.1.79-RXN; KEGG R01044
Rhea entry RHEA:13689.
